Coenzyme A biosynthesis in Klebsiella pneumoniae

Class: Cofactor biosynthesis

Sub-pathway: CoA from (R)-pantothenate
Step 4 of 5: Phosphopantetheine adenylyltransferase, gene coaD, UniProt Q9XC89, EC 2.7.7.3
  (R)-4'-phosphopantetheine + ATP + H(+) = 3'-dephospho-CoA + diphosphate [RHEA:19801]
  Cofactors: Mg(2+)
  Location: Cytoplasm
  Evidence for the pathway: by sequence model
